Organism: Leptothrix cholodnii (strain ATCC 51168 / LMG 8142 / SP-6) (Leptothrix discophora (strain SP-6))

Member: Queuine tRNA-ribosyltransferase, gene tgt (Lcho_1567), UniProt B1XWG6, EC 2.4.2.29
  7-aminomethyl-7-carbaguanine + guanosine(34) in tRNA = 7-aminomethyl-7-carbaguanosine(34) in tRNA + guanine [RHEA:24104]
  Cofactors: Zn(2+)
  Evidence for the pathway: by sequence model

Pathway: tRNA-queuosine biosynthesis (trna modification) in Leptothrix cholodnii (strain ATCC 51168 / LMG 8142 / SP-6) (Leptothrix discophora (strain SP-6)).
